Candidate Homo sapiens genes, from OCR of the figure and alias matching: LRP6, LRP5, GSK3B, APC, MTOR, MT-CO2, CAT, CCND1

Caption: Signaling pathways in TNBC targeted by multiple components of the MD oils. Signaling through the PI3K/Akt/mTOR pathway facilitates cell proliferation, invasion, and survival. Growth factor receptors (e.g., insulin receptor, human epidermal growth factor receptors) activate PI3K, which activates Akt and subsequently mTOR. Components from the MD shown to have inhibitory effects on this pathway include DHA from fish oil in addition to oleocanthal and oleanolic acid from olive oil. COX2 is involved in BC initiation, inflammation, invasion and metastasis. Under basal conditions NF-κB (p65 and p50) is sequestered in the cytosol by inhibitor of κB (IκB) proteins. Activation of inflammatory cytokine receptors (e.g., tumor necrosis factor (TNF) receptor) activates inhibitory κB kinase (IKK) complexes, which phosphorylate IκB proteins for degradation leading to stabilization and nuclear translocation of NF-κB. In the nucleus, NF-κB activates a myriad of target genes, such as Ptgs2, the gene encoding the COX2 protein. MD components that inhibit this signaling pathway include the fish oil ω-3 fatty acids in addition to oleuropein, oleanolic acid and oleocanthal from olive oil. Finally, the Wnt/β-catenin signaling pathway increases TNBC cell proliferation, migration and chemoresistance. Under normal conditions, β-catenin is sequestered and degraded in the cytosol by a destruction complex containing axin, adenomatous polyposis coli (APC), glycogen synthase kinase-3 (GSK3)β and casein kinase (CK1). Interaction of Wnt ligands with receptor complexes (e.g., low-density lipoprotein receptor-related protein (LRP)5/LRP6/frizzled) leads to dissociation of β-catenin from the destruction complex, which leads to its stabilization and nuclear accumulation. Both DHA from fish oil and hydroxytyrosol from olive oil have inhibitory effects on the Wnt/β-catenin pathway.
Paper: Do Olive and Fish Oils of the Mediterranean Diet Have a Role in Triple Negative Breast Cancer Prevention and Therapy? An Exploration of Evidence in Cells and Animal Models. Micah G. Donovan, et al. Front Nutr. 2020;7:571455. PMC7573103, F3
Pathway figure: Signaling pathways in TNBC targeted by multiple components of the MD oils
